Pathway figure: Proteasome Inhibitors and Their Pharmacokinetics, Pharmacodynamics, and Metabolism
Paper: PMC8583966
